# 9-cis-10'-Apo-beta-carotenal
KEGG compound C20692

## Properties
Formula: C27H36O
Exact mass: 376.2766
Mol weight: 376.57

## Reactions
9-cis-beta-Carotene + Oxygen <=> 9-cis-10'-Apo-beta-carotenal + beta-Ionone (R10557, EC 1.13.11.68)
9-cis-10'-Apo-beta-carotenal + 2 Oxygen <=> Carlactone + (2E,4E,6E)-7-Hydroxy-4-methylhepta-2,4,6-trienal (R10558, EC 1.13.11.69)

## Pathways
Carotenoid biosynthesis (map00906)
Biosynthesis of secondary metabolites (map01110)

## Cross-references
PubChem: 172232412
